Organism: Homo sapiens
Source: PhosphoSitePlus regulatory sites

Modified sites with a known effect (1):
- K14 sumoylation: EQTEVAVkLEPEGPP | function: molecular association, regulation | other binding: DNA (disrupted) | PMID 15637059

Protein: TAF5 (TATA-box binding protein associated factor 5)
UniProt: Q15542
